Pathway: polypeptide chain elongation
Organism: Aliivibrio salmonicida (strain LFI1238) (Vibrio salmonicida (strain LFI1238))

Class: Protein biosynthesis

Member: Elongation factor protein EfpL, gene efpL (VSAL_I1536), UniProt B6ELB8
  Location: Cytoplasm
  Function: Involved in peptide bond synthesis. Alleviates ribosome stalling at di-proline-containing sequences; in rare cases stalled nascent peptides lacking di-Pro can also be rescued.
  Evidence for the pathway: by sequence model
